PGR (progesterone receptor) (part 2 of 2)
Homo sapiens, CollecTRI2

Regulator class: DNA-binding transcription factor
Content: signed links from curated resources and from text mining of abstracts (ExTRI2); counts in brackets are statements of an increase or a decrease

Repressed targets, continued:
- CHEK1: ExTRI2 (0 up, 2 down); PMID 17638866
- GAPDH: GEREDB; PMID 15225997
- IL13: ExTRI2; PMID 27272837
- BGLAP: ExTRI2; PMID 26431032
- APOE (apolipoprotein E): ExTRI2; PMID 23999864, 28982861
- CYP19A1: ExTRI2, TRRUST, GEREDB, NTNU Curated, DoRothEA_A (1 up, 8 down); PMID 18483177, 21628418, 20851710, 25533385, 17049843, 8245591
- S100A6 (S100 calcium binding protein A6): ExTRI2 (1 up, 1 down); PMID 18042733, 26243545, 30118888, 11477119
- MMP2: ExTRI2, NTNU Curated (2 up, 2 down); PMID 19426551, 17678863, 24344010, 16135696, 10781075
- CXCL1: ExTRI2, NTNU Curated; PMID 23747964, 25833156
- CDC25C: ExTRI2 (1 up, 1 down); PMID 23666965, 22266097
- TFF1: ExTRI2, GEREDB (1 up, 2 down); PMID 8040677, 15728178, 27641443
- TAT: ExTRI2; PMID 9013763
- ALPP: ExTRI2; PMID 3150847
- PRLR: ExTRI2 (2 up, 3 down); PMID 28442393, 1544711, 33728745, 32116231, 24916968
- THBS1: ExTRI2, GEREDB, NTNU Curated (1 up, 1 down); PMID 19570906, 22024541
- SCRIB: ExTRI2; PMID 32213656
- DES: ExTRI2 (1 up, 1 down); PMID 25897495, 24916968, 2201025
- PTP4A3: NTNU Curated; PMID 8397827
- KLK15: ExTRI2; PMID 12439720
- SLC15A1: ExTRI2; PMID 16394517
- CRH: ExTRI2, GEREDB, NTNU Curated (0 up, 5 down); PMID 15112058, 24276461, 6553386
- GNRH1: ExTRI2, TFactS, NTNU Curated (1 up, 2 down); PMID 15562029, 8734471, 9724815, 19357364
- SIRT1: ExTRI2 (1 up, 1 down); PMID 28754906, 35536234
- RETN: ExTRI2; PMID 27314854
- PARP1: ExTRI2, GEREDB; PMID 9582507, 25833211, 37012401, 21779467
- NCOA1: ExTRI2 (1 up, 1 down); PMID 21273440
- GDE1 (glycerophosphodiester phosphodiesterase 1): ExTRI2; PMID 22583478
- TRAF6: ExTRI2; PMID 26137154
- PTHLH (parathyroid hormone like hormone): ExTRI2; PMID 21402056
- NOTCH1: ExTRI2; PMID 14521515
- USP15: ExTRI2; PMID 37012401
- ALPL: ExTRI2 (0 up, 3 down); PMID 22457812
- IL10: ExTRI2, TRRUST (0 up, 2 down); PMID 18685848
- TP53: ExTRI2 (3 up, 2 down); PMID 25353185, 21239614, 27233474, 9329586, 25201050
- RBL1: ExTRI2; PMID 11683414
- S100A7A: ExTRI2; PMID 19136201
- RELN: ExTRI2; PMID 33166560
- ESR2: ExTRI2, NTNU Curated (1 up, 1 down); PMID 11014241, 21248290, 9973194
- MIR10B: ExTRI2; PMID 25232827
- VIM: ExTRI2 (0 up, 2 down); PMID 25833156, 25547164, 2201025
- CCL5: ExTRI2; PMID 12050207
- FLT1: ExTRI2; PMID 16279095
- CTNNB1: ExTRI2; PMID 28533512
- BIRC5 (baculoviral IAP repeat containing 5): ExTRI2; PMID 32155884
- CD274: ExTRI2; PMID 31796994
- CEBPB: ExTRI2; PMID 35717540, 10707954
- UCP1: ExTRI2; PMID 12475182
- IGF1R: ExTRI2, NTNU Curated (2 up, 2 down); PMID 14534541, 8595162, 33144693, 10982795, 25785189
- POU4F1: ExTRI2; PMID 32102520
- INS: ExTRI2; PMID 32437964
- KRAS: ExTRI2; PMID 24172884
- IL1R1: ExTRI2; PMID 25220500
- TCL6: ExTRI2; PMID 31960363
- TOP2A: ExTRI2; PMID 25201050
- AURKA: ExTRI2; PMID 23627634
- ESR1: ExTRI2, HTRI, TRRUST, NTNU Curated, DoRothEA_A (3 up, 10 down); PMID 19147702, 16982776, 23322423, 11014241, 30301163, 36199058, 16254027, 9459183 and 4 more
- TAGLN: ExTRI2; PMID 36293350
- PMEPA1: ExTRI2; PMID 20610632
- DNMT3B: ExTRI2; PMID 27752157
- MMP3 (matrix metallopeptidase 3): ExTRI2; PMID 16009159
- LTF: ExTRI2, GEREDB (1 up, 2 down); PMID 10727250, 26165333
- MMP11: ExTRI2; PMID 19914229
- FGF9: ExTRI2; PMID 30852242
- KLF9: ExTRI2 (2 up, 1 down); PMID 35117582
- ACVR1: ExTRI2 (1 up, 1 down); PMID 22457812
- MUC1: ExTRI2, NTNU Curated (2 up, 2 down); PMID 20962044, 16740655, 20484415, 9949172, 16595724
- KIFC1: ExTRI2; PMID 26177331
- LRIT1: ExTRI2; PMID 24226451
- OXTR: ExTRI2, GEREDB, NTNU Curated (2 up, 2 down); PMID 16254027, 23669656
- IDO1: ExTRI2; PMID 28414589
- PGR: NTNU Curated (2 up, 1 down); PMID 12088866, 8530508
- TRIM16: ExTRI2; PMID 32102520
- NOS3: ExTRI2 (3 up, 1 down); PMID 32618512, 15465001
- EGR1: ExTRI2; PMID 25461906
- GABARAPL1: ExTRI2; PMID 20197771
- TYMP: ExTRI2; PMID 19093516
- COMT: ExTRI2, GEREDB; PMID 17689241
- CXCL12 (C-X-C motif chemokine ligand 12): ExTRI2 (0 up, 4 down); PMID 19665469, 24664419
- TGFB1: ExTRI2 (1 up, 1 down); PMID 15949894, 16284289, 9616289
- MSI1: ExTRI2 (1 up, 1 down); PMID 16300651, 14521515
- MYB: ExTRI2; PMID 10567569
- MKI67: ExTRI2 (1 up, 1 down); PMID 38048919, 24337596
- PLA2G4A: GEREDB; PMID 20156884
- CCNA2: ExTRI2; PMID 23666965
- UCP2: ExTRI2; PMID 12475182
- TRPV4: ExTRI2, GEREDB, NTNU Curated (0 up, 2 down); PMID 19701771
- ERBB2: ExTRI2, TRRUST, GEREDB (5 up, 8 down); PMID 18483177, 15917412, 18396622, 1707153, 16145046, 10339653, 21695095, 16467118 and 5 more
- MIR520G: ExTRI2; PMID 19432961
- FGF18: ExTRI2; PMID 37664846
- SLC2A1: ExTRI2; PMID 37988377
- PTEN: ExTRI2 (1 up, 1 down); PMID 25216078, 14689303, 32102520
- LALBA: ExTRI2; PMID 3912614
- BSG: ExTRI2; PMID 18281245
- NECTIN4 (nectin cell adhesion molecule 4): ExTRI2; PMID 17474988
- FOSL1: ExTRI2, GEREDB (3 up, 2 down); PMID 12080023, 17192405
- CMPK1: ExTRI2; PMID 2936931
- MYOCD: ExTRI2; PMID 36120506, 24916968
- SEMA7A: ExTRI2 (1 up, 1 down); PMID 37941899
- SPP1: ExTRI2, GEREDB (1 up, 1 down); PMID 12161340, 10775182
- BRIP1: ExTRI2; PMID 18345034
- PDCD1: ExTRI2 (1 up, 1 down); PMID 30214216, 35233733
- DMP1: ExTRI2; PMID 26431032
- HSD11B2: ExTRI2, NTNU Curated (3 up, 1 down); PMID 18378698
- EPCAM: ExTRI2; PMID 18794096
- RELA: TRRUST; PMID 8626413
- SNHG3 (small nucleolar RNA host gene 3): ExTRI2; PMID 31062358
- SNAI2: ExTRI2; PMID 31934023
- DPYD (dihydropyrimidine dehydrogenase): ExTRI2; PMID 15069534
- EGR3: ExTRI2; PMID 20670676
- FGF1: ExTRI2; PMID 37664846
- LBX1: ExTRI2; PMID 19651985
- IL1A: ExTRI2; PMID 23669656
- GATA3: ExTRI2 (0 up, 4 down); PMID 25479686, 9627269, 21329183
- MT1E: ExTRI2; PMID 10917545
- QKI: ExTRI2; PMID 31934023
- MMP7: ExTRI2; PMID 16009159
- CDH1: ExTRI2 (1 up, 2 down); PMID 21541629, 23996076
- JUNB: ExTRI2, GEREDB (0 up, 2 down); PMID 12080023
- PTGFR (prostaglandin F receptor): ExTRI2; PMID 24916968
- VCAM1: ExTRI2, GEREDB (0 up, 2 down); PMID 11156860
- PTGES: ExTRI2; PMID 28323945, 20851710
- ACTG2: ExTRI2, GEREDB (1 up, 1 down); PMID 10952926, 24916968
- HTRA3: ExTRI2; PMID 23812730
- CD55: ExTRI2 (1 up, 1 down); PMID 29852923, 23427180
- PGF: ExTRI2; PMID 29724654
- SUMO1: ExTRI2, TFactS, GEREDB; PMID 14500579, 16175636
- TLR4: ExTRI2; PMID 26392082
- LCN2 (lipocalin 2): ExTRI2; PMID 34104101
- RB1: ExTRI2, GEREDB (2 up, 3 down); PMID 8640761, 18042733, 26243545, 9731702, 11477119, 17293450, 17556066
- CYP4Z1: ExTRI2; PMID 15797250
- DKK1: ExTRI2, NTNU Curated (1 up, 1 down); PMID 22259059, 38182066, 30151432, 28248066
- KLF11: ExTRI2; PMID 20124487
- ITGA10: ExTRI2 (4 up, 1 down); PMID 24287699
- CLCA1: ExTRI2 (0 up, 2 down); PMID 16731779
- FOSB: ExTRI2; PMID 12080023
- AFP: ExTRI2; PMID 1697036
- TFPI: ExTRI2; PMID 25882602
- CAT: ExTRI2 (0 up, 2 down); PMID 7520702
- H19: NTNU Curated; PMID 10442637
- ADM: ExTRI2; PMID 16720624
- DPP4 (dipeptidyl peptidase 4): ExTRI2; PMID 22450467
- KDR: ExTRI2; PMID 32102520
- AR (androgen receptor): ExTRI2 (0 up, 2 down); PMID 2422638, 31950383, 1428232, 16002522
- GAD1: ExTRI2 (0 up, 2 down); PMID 12457039
- HYAL1: ExTRI2, GOA (0 up, 2 down); PMID 21695196
- PTK2: ExTRI2; PMID 24693876
- FOXP3: ExTRI2, TRRUST (0 up, 2 down); PMID 18685848
- GREB1: ExTRI2 (0 up, 2 down); PMID 36199058, 15728178, 28911214
- MET: ExTRI2; PMID 9464541
- KISS1R: ExTRI2; PMID 34524460
- BCL2: ExTRI2, HTRI, TRRUST, GOA, NTNU Curated, DoRothEA_A (6 up, 4 down); PMID 17785366, 9306964, 31143550, 34865992, 11994759, 15572421, 11727956
- EGF: ExTRI2; PMID 34022815, 2364377
- JAM2: ExTRI2; PMID 26914234
- FOS: ExTRI2, GEREDB (2 up, 3 down); PMID 12080023, 30124866, 11058452, 11849370
- ITGA8: ExTRI2; PMID 24916968
- CASP3: ExTRI2; PMID 15572421
- ERRFI1: ExTRI2, NTNU Curated (0 up, 2 down); PMID 19439667, 20018910, 28516379
- GJA1: ExTRI2, NTNU Curated (1 up, 10 down); PMID 19423654, 22669741, 23669656, 25897495
- RUNX2: ExTRI2; PMID 28412963, 26431032
- PTGS2: ExTRI2, TRRUST, GEREDB, NTNU Curated (2 up, 18 down); PMID 18483177, 16772530, 18048499, 21840784, 28323945, 20851710, 32294429, 24276461 and 7 more
- IRF9: ExTRI2 (0 up, 2 down); PMID 35680593
- NR2F1: ExTRI2; PMID 23785296
- TNFRSF10B: ExTRI2; PMID 17512128

Targets with no sign in the literature, given a positive sign by the database's default rules (152):
- SCN9A: ExTRI2; PMID 32774568
- AMY2A: ExTRI2; PMID 30965097
- LCK: ExTRI2; PMID 32710281
- PLAU: ExTRI2; PMID 23485561
- PLA2G10: ExTRI2; PMID 33292460
- ZEB2: ExTRI2; PMID 21079000
- PRAP1: ExTRI2; PMID 31660454
- RAF1: ExTRI2; PMID 10894886
- NACC1: ExTRI2; PMID 19188150
- OGG1: ExTRI2, GEREDB; PMID 19372234
- LIFR: ExTRI2; PMID 28203817
- CCS: ExTRI2; PMID 38187458
- YWHAQ: TRRUST; PMID 22329840
- GAD2: ExTRI2; PMID 12457039
- RHO: ExTRI2; PMID 26663527
- SERGEF: ExTRI2; PMID 21740945
- ANGPT2: ExTRI2; PMID 32468067
- FGFR4: ExTRI2; PMID 32710281
- RUNDC3B: ExTRI2; PMID 30813939
- STC1: ExTRI2, NTNU Curated; PMID 19706513
- FOXC1: ExTRI2; PMID 33057161
- OVGP1: TFactS
- ITGB1: ExTRI2; PMID 23485561, 14519645
- SLCO2A1: ExTRI2; PMID 28323945
- SRD5A2 (steroid 5 alpha-reductase 2): TFactS
- RASD1: ExTRI2; PMID 22891251
- ST6GALNAC1: ExTRI2; PMID 20724461
- LHCGR: GEREDB; PMID 18456902
- CPB2: ExTRI2; PMID 23429253
- LIPE: ExTRI2; PMID 25448749
- PTGER2: ExTRI2, TFactS, NTNU Curated; PMID 12940822
- TK1: ExTRI2; PMID 17192405
- ABO: ExTRI2; PMID 15945864
- ACP3: GEREDB; PMID 11280747
- CGNL1: ExTRI2; PMID 30813939
- MSX1: ExTRI2; PMID 37101223
- HLA-G: ExTRI2, NTNU Curated; PMID 16684846
- OXT: ExTRI2; PMID 9160723
- TRIM22: ExTRI2; PMID 26316153
- NOL3: TFactS
- PROS1: HTRI; PMID 17958742
- NEDD9 (neural precursor cell expressed, developmentally down-regulated 9): ExTRI2; PMID 6553199
- ZNF43: ExTRI2; PMID 19742314
- FKBP4: ExTRI2; PMID 29535146
- CDK2AP1: ExTRI2, GEREDB; PMID 20354353
- FAM124B: ExTRI2; PMID 20724461
- RLN2: HTRI, TRRUST, DoRothEA_A; PMID 15149733
- SERPINE1: GEREDB; PMID 11303186
- ETS2: HTRI; PMID 20034404
- MDM2: ExTRI2; PMID 10894886
- CXCL8: ExTRI2; PMID 23747964
- RXFP2: ExTRI2; PMID 26447688
- BIRC3 (baculoviral IAP repeat containing 3): ExTRI2; PMID 21518957
- DPT: ExTRI2; PMID 17202853
- SMTNL1: ExTRI2; PMID 26048986
- KCNIP3: ExTRI2; PMID 33755733
- TYR: ExTRI2; PMID 9972278
- GPER1: ExTRI2; PMID 17085646
- MAPT: ExTRI2; PMID 25423693
- RNF115: ExTRI2; PMID 21179390
- LHB: NTNU Curated; PMID 19106225
- CYP1A1: GEREDB; PMID 15050408
- USF1: ExTRI2; PMID 24859236
- ZKSCAN7: HTRI; PMID 20034404
- GNRH2: ExTRI2; PMID 15562029
- DYRK1A: ExTRI2; PMID 33755733
- HMOX1: ExTRI2; PMID 25774501
- MIR4306: ExTRI2; PMID 30867840
- CDC25A (cell division cycle 25A): ExTRI2; PMID 10894886
- FAS: ExTRI2; PMID 10517668
- SHBG (sex hormone binding globulin): ExTRI2; PMID 26506179
- ABHD5: ExTRI2; PMID 25448749
- KAT6B: HTRI; PMID 20034404
- RXFP1: ExTRI2; PMID 26447688
- NAV1: ExTRI2; PMID 20724461
- JUND: ExTRI2; PMID 24859236
- SPRR1A: ExTRI2; PMID 25424702
- GALK1: ExTRI2; PMID 2370665
- TIMP2: ExTRI2; PMID 9627269
- ACOD1: ExTRI2; PMID 14500577
- DACH1: ExTRI2; PMID 30813939
- TCF4: HTRI; PMID 20034404
- IGFBP4: ExTRI2, NTNU Curated; PMID 7679899
- GIP (gastric inhibitory polypeptide): GEREDB; PMID 20452407
- PLCL1: ExTRI2; PMID 31908010
- EPHX1: ExTRI2; PMID 20383792
- ADGRG2 (adhesion G protein-coupled receptor G2): ExTRI2; PMID 28694502
- RGS2: ExTRI2; PMID 37552060
- ENO1: ExTRI2; PMID 31908010
- SH3YL1: ExTRI2; PMID 30813939
- HDAC2: ExTRI2; PMID 19339282
- OAT: ExTRI2; PMID 2373169
- CDC25B: ExTRI2; PMID 10894886
- LYZ: NTNU Curated; PMID 3458241
- CLDN3: ExTRI2; PMID 21291956
- CTSV: GEREDB; PMID 14681235
- KRT19: ExTRI2; PMID 16300651
- GRPR: ExTRI2; PMID 35890071
- CREB3L1: ExTRI2; PMID 26917262
- SRD5A1: ExTRI2; PMID 26859414
- CD28: HTRI; PMID 20034404
- PRDM2: ExTRI2; PMID 9334209, 10369808
- ITGA6: GEREDB; PMID 16645042
- RGCC: GEREDB; PMID 18308847
- AHR (aryl hydrocarbon receptor): ExTRI2; PMID 37607000
- CRYGB (crystallin gamma B): ExTRI2, NTNU Curated; PMID 21941057, 19384013
- TNFRSF8 (TNF receptor superfamily member 8): ExTRI2; PMID 22259059
- HP (haptoglobin): ExTRI2; PMID 3527291
- CCN1: GEREDB; PMID 12374462
- GLB1: ExTRI2; PMID 9073609
- TRPV6: ExTRI2; PMID 16825604, 19457270
- GFI1: ExTRI2; PMID 24859236
- TLR9: ExTRI2; PMID 31789409
- NDRG1 (N-myc downstream regulated 1): ExTRI2; PMID 6553199
- CCNB2: ExTRI2; PMID 17609436
- FAM110C: ExTRI2, NTNU Curated; PMID 22460667
- TAGLN2: ExTRI2; PMID 31144206
- PRDM16: ExTRI2; PMID 16732963
- MECOM: ExTRI2; PMID 14607750
- CRISPLD2 (cysteine rich secretory protein LCCL domain containing 2): ExTRI2; PMID 24955763, 6553199
- SOX4: ExTRI2; PMID 10517668
- CCNB1: ExTRI2; PMID 26859414
- OTOF (otoferlin): HTRI; PMID 20034404
- UGT1A1 (UDP glucuronosyltransferase family 1 member A1): ExTRI2; PMID 8862768
- KLK3: TRRUST, TFactS, DoRothEA_A; PMID 9052414
- HBEGF: ExTRI2; PMID 17173941, 19706513
- BIRC2: ExTRI2; PMID 32908506
- IGHG3: ExTRI2; PMID 8417373
- IRF4: ExTRI2; PMID 25584414
- FOSL2: ExTRI2; PMID 25781565
- ADAM17 (ADAM metallopeptidase domain 17): ExTRI2; PMID 20168049
- ZNF93 (zinc finger protein 93): ExTRI2; PMID 19742314
- SDC1: ExTRI2; PMID 24982376
- FOXA2: ExTRI2; PMID 29546371
- ADAM8: ExTRI2; PMID 18287572
- XYLT2: ExTRI2; PMID 3118142
- LAT2: ExTRI2; PMID 20601542
- ID4: NTNU Curated; PMID 18687774
- BCL6: ExTRI2; PMID 33728745
- MERTK: ExTRI2; PMID 1312997
- SENP2: TFactS
- AICDA: ExTRI2; PMID 19553525
- CRISPLD1: ExTRI2; PMID 30813939
- PTX3: ExTRI2; PMID 37552060
- ALB: ExTRI2; PMID 2419329
- COL5A2: HTRI; PMID 20034404
- CTNNBL1: ExTRI2; PMID 4074735
- SLC37A2: ExTRI2; PMID 28412963
- RLN1: HTRI, TRRUST, DoRothEA_A; PMID 15149733
- HSD17B1: ExTRI2; PMID 22564730
- CCN2: ExTRI2; PMID 36120506
- PLAUR: ExTRI2; PMID 23485561
